Regulon: RME1 regulon (part 1 of 3)
Species: Candida albicans SC5314
Database: YEASTRACT+
Systematic name: C1_07330W_A
Product: Rme1p
Targets: 5069 genes: 0 with DNA binding evidence, 5069 with expression evidence, 0 with both
Sign: positive means that the factor raises the gene's expression

RNA-seq analysis - WT vs TF Deletion (indirect evidence; PMID 39078139). Strain SC5314. Condition: Grown overnight in 5 mL YPD at 30 °C, then inoculated into RPMI-1640 for biofilm-like conditions (OD600 = 0.5; 37 °C, static, sealed vials, 30 h). Transcription factor gene deletion. Genes negatively regulated (281):
AAF1, AAP1, ACE2, AHA1, ALS7, ALT1, ARC35, ATP19, BLM3, BMS1, BMT1, BTS1, BUD2, BUL1, C1_01620C_A, C1_01720C_A, C1_02160W_A, PMP5, C1_03470C_A, IFD1, C1_05150C_A, C1_05330C_A, C1_05400C_A, C1_05790W_A, SKY1,
C1_06220C_A, C1_06350W_A, C1_06620C_A, C1_07130C_A, C1_07150W_A, C1_07160C_A, C1_07450W_A, C1_07530W_A, C1_07820W_A, C1_07950C_A, C1_08340C_A, C1_08970W_A, C1_09810W_A, HNV1, C1_10840C_A, YSF3, C1_12470W_A, C1_12480W_A, C1_12830C_A, C1_12840W_A, C1_12860C_A, C1_12900W_A, C1_13130C_A, C1_13500C_A, C1_13810W_A,
C1_14180W_A, C1_14320C_A, C1_14330W_A, C1_14350W_A, C2_00220C_A, C2_00410C_A, C2_01030W_A, VPS54, C2_02550C_A, C2_02570W_A, C2_02650C_A, C2_03000C_A, MNN42, C2_03700W_A, C2_04000C_A, C2_04090W_A, C2_04440W_A, C2_04750W_A, C2_04870C_A, C2_05900W_A, C2_06560W_A, C2_06570C_A, C2_06610C_A, HSH49, C2_07690W_A,
C2_07700C_A, C2_07710W_A, C2_08320C_A, C2_09000C_A, C3_00030C_A, C3_00990C_A, C3_01540W_A, C3_02630C_A, C3_02710W_A, QCR6, C3_04150W_A, C3_04370C_A, C3_05400C_A, C3_06150W_A, C3_06550C_A, C3_06710W_A, IML3, C4_01220C_A, C4_01280C_A, C4_01930C_A, C4_02080W_A, C4_02330C_A, C4_02340W_A, C4_02510W_A, C4_03410W_A,
C4_03760W_A, C4_03950C_A, C4_05310W_A, C4_05900C_A, REV1, C4_06840W_A, C5_00320W_A, C5_00380W_A, C5_00810C_A, C5_01260W_A, C5_01310W_A, C5_02010C_A, C5_02620C_A, C5_03030W_A, C5_03040W_A, C5_03440W_A, C5_03880C_A, C5_04050W_A, C5_04360C_A, C5_05040W_A, C5_05180W_A, C6_00270W_A, C6_00290W_A, C6_02880W_A, C6_03370W_A,
C6_03380W_A, C6_03550C_A, C6_03740W_A, C6_04140C_A, C7_00070C_A, C7_00350C_A, CTR9, C7_01700W_A, C7_01940C_A, C7_02600C_A, C7_03550C_A, CAP4, CCH1, CDC37, CDC50, CDR11, CHK1, CHL4, CHR1, CHS3, CHS4, CHT1, CMK1, CPR6, CRD2,
CRP1, CR_01380W_A, CR_02270C_A, CR_02470W_A, CR_02660C_A, CR_03130W_A, CR_03230W_A, CR_03240C_A, VHT1, CR_04610C_A, CR_04680C_A, CR_04980C_A, BIR1, CR_05130C_A, CR_05370W_A, CR_07160C_A, CR_07470W_A, CR_07480W_A, CR_07820W_A, CR_07910C_A, CR_08260C_A, CR_08270W_A, CR_08280W_A, CR_08420W_A, CR_09240C_A,
PRP4, CR_09700W_A, GNP2, CR_09940W_A, CTA4, CTA7, CTP1, CWC22, DAD3, DEF1, DNA2, DSE1, ECI1, ECM22, EHT1, ENA21, FEN12, GAP6, GCD6, GDS1, GIG1, GIT3, GNP1, GPM2, HOM2,
HOS3, HSP104, HSP21, HSP70, HSP78, HSP90, HXK2, IFR1, IFR2, IRA2, IRE1, ITR1, ITS1, ITS2, KAR4, LIP1, LIP3, LPI9, LYS2, MAK21, MDJ1, MEC1, MEP2, MET1, MET10,
MIF2, MIH1, MNL1, MNN1, MRV4, MSH3, MSI3, NAG4, NAT4, NOP14, NTG1, OP4, OPI1, OPT5, OYE22, PDS5, PGA48, PHHB, PHO114, PIR1, PLB5, POB3, POL2, PUT1, PWP2,
RAD14, RAD57, RDH54, RDN5, RDN58, RIA1, ROM2, RPC31, RPN4, RPO21, SBA1, SCR1, SDS22, SEF1, SEN1, SIS1, SOK1, SSH1, STF2, STI1, TLO10, TLO4, TPS3, UGA6, VPS35,
YOR1, YPT53, ZCF23, tE(UUC)4, tF(GAA)4, tL(CAA)1

RNA-seq analysis - WT vs TF Deletion (indirect evidence; PMID 39078139). Strain SC5314-del-brg1. Condition: Grown overnight in 5 mL YPD at 30 °C, then inoculated into RPMI-1640 for biofilm-like conditions (OD600 = 0.5; 37 °C, static, sealed vials, 30 h). Transcription factor gene deletion in a Δbrg1 strain. Genes negatively regulated (1682):
AAF1, AAP1, AAT1, ABP2, ABZ1, ACC1, ACE2, ACH1, ACO1, ACO2, ACS2, ADA2, ADAEC, ADH1, ADH4, ADH5, ADR1, AGE1, AHA1, AHR1, AIP2, ALD6, ALO1, ALR1, ALS1,
ALS2, ALS3, ALS5, ALS6, ALS7, ALT1, AMS1, AOX2, ARC35, ARD, ARF1, ARF2, ARG81, ARG83, ARL1, ARO3, ARO9, ARP8, ARR3, ASG1, ASH1, ASN1, ASR3, ATG1, ATG15,
ATG9, ATO1, ATO2, ATO6, ATO9, ATP1, ATP19, AUR1, AUT7, AVT4, AVT7, BCR1, BEM1, BEM2, BEM3, BFR1, BGL2, BLM3, BLP1, BMT1, BMT3, BMT5, BMT6, BMT9, BNI1,
BOI2, BPH1, BRE1, BTS1, BUB3, BUD14, BUD2, BUD31, BUD5, BUL1, BUL4, C1_00030C_A, C1_00190C_A, C1_00200C_A, C1_00270W_A, C1_00370W_A, NAA25, C1_00460W_A, C1_00520W_A, C1_00660C_A, C1_00760W_A, C1_00830W_A, C1_00880W_A, C1_01130W_A, GAC1,
C1_01150C_A, C1_01180C_A, C1_01510W_A, C1_01530C_A, C1_01540W_A, C1_01620C_A, C1_01710W_A, C1_01720C_A, C1_01840C_A, C1_01890C_A, C1_01910W_A, C1_01950C_A, C1_02040C_A, C1_02160W_A, C1_02210W_A, C1_02320C_A, C1_02690C_A, PMP5, RSC2, C1_03120W_A, C1_03140W_A, C1_03270W_A, ARP7, C1_03360W_A, C1_03470C_A,
C1_03490W_A, C1_03600W_A, C1_03720C_A, C1_03750W_A, C1_03880C_A, C1_03940W_A, C1_03960C_A, IFD1, C1_04110W_A, C1_04200C_A, C1_04220C_A, C1_04360C_A, C1_04460C_A, C1_04490W_A, C1_04590W_A, C1_05150C_A, C1_05160C_A, C1_05200C_A, C1_05330C_A, C1_05370C_A, C1_05380C_A, C1_05440C_A, C1_05450W_A, C1_05520W_A, C1_05540C_A,
C1_05550C_A, C1_05720W_A, C1_05900W_A, C1_05920W_A, C1_06000W_A, SKY1, C1_06190C_A, C1_06200W_A, C1_06250W_A, C1_06340W_A, C1_06350W_A, C1_06430C_A, C1_06640C_A, C1_06660W_A, C1_06830W_A, C1_06840C_A, C1_06860W_A, C1_06870C_A, C1_06920C_A, C1_06970C_A, C1_06980C_A, C1_07040C_A, C1_07130C_A, C1_07150W_A, C1_07160C_A,
C1_07220W_A, C1_07360W_A, C1_07400C_A, C1_07450W_A, C1_07490C_A, C1_07530W_A, C1_07560W_A, C1_07640C_A, C1_07660W_A, C1_07840W_A, C1_07980C_A, C1_07990C_A, C1_08340C_A, C1_08350C_A, YPK1, C1_08610C_A, C1_08700W_A, C1_08770W_A, C1_08780W_A, C1_08960W_A, C1_08970W_A, MNN47, C1_09210C_A, C1_09220W_A, C1_09240C_A,
C1_09320C_A, C1_09500W_A, C1_09650W_A, C1_09780C_A, C1_09810W_A, CUB1, C1_09930W_A, HNV1, C1_10060C_A, C1_10120C_A, C1_10190W_A, C1_10230C_A, C1_10360C_A, GPC1, C1_10560C_A, C1_10580C_A, C1_10590W_A, C1_10710C_A, C1_10840C_A, C1_10850W_A, C1_10890C_A, C1_11080W_A, C1_11100W_A, C1_11200W_A, C1_11270W_A,
C1_11290W_A, C1_11300C_A, C1_11320C_A, C1_11510C_A, C1_11670W_A, YSF3, C1_11690W_A, CIS312, C1_11720W_A, C1_11730W_A, C1_11770C_A, C1_11850W_A, C1_12250C_A, C1_12370W_A, C1_12570C_A, C1_12580W_A, MMS2, C1_12830C_A, C1_12840W_A, C1_12860C_A, C1_12870C_A, C1_12880C_A, C1_13100W_A, C1_13130C_A, C1_13180W_A,
C1_13240W_A, C1_13250W_A, C1_13330C_A, C1_13430C_A, C1_13490C_A, C1_13500C_A, C1_13690C_A, C1_13810W_A, SMF13, ZMS1, C1_14080W_A, C1_14090W_A, C1_14180W_A, C1_14190C_A, C1_14250C_A, C1_14310W_A, C1_14320C_A, C1_14330W_A, C1_14350W_A, C1_14500C_A, C1_14530W_A, C1_14630C_A, CIS301, C2_00190C_A, C2_00230W_A,
C2_00360C_A, C2_00410C_A, C2_00420W_A, C2_00490W_A, C2_00540W_A, C2_00600C_A, C2_00650W_A, C2_00690W_A, C2_00740C_A, C2_00750W_A, C2_00760C_A, C2_00900W_A, C2_00920W_A, C2_00940W_A, C2_01250W_A, C2_01650W_A, C2_01660C_A, C2_01690W_A, C2_01750C_A, C2_02040W_A, C2_02170W_A, ZRT3, C2_02190C_A, ZRC1, C2_02220C_A,
C2_02390W_A, C2_02550C_A, C2_02920W_A, C2_03420C_A, C2_03500W_A, C2_03530W_A, MNN42, C2_03700W_A, C2_03760C_A, C2_04000C_A, C2_04110W_A, RIM111, C2_04400W_A, C2_04440W_A, C2_04500W_A, C2_04610C_A, C2_04620W_A, C2_04740C_A, C2_04750W_A, C2_04850C_A, C2_05040C_A, C2_05060C_A, C2_05270W_A, C2_05570C_A, C2_05770W_A,
C2_05900W_A, C2_06510W_A, C2_06560W_A, C2_06570C_A, SKY2, C2_06610C_A, C2_06740W_A, C2_06930C_A, HSH49, C2_07220W_A, C2_07390C_A, C2_07430C_A, C2_07640W_A, C2_07700C_A, C2_07710W_A, C2_07720C_A, C2_07740W_A, C2_07920W_A, C2_08020C_A, C2_08030W_A, C2_08090W_A, C2_08100W_A, C2_08320C_A, C2_08330W_A, C2_08340C_A,
C2_08390W_A, C2_08420W_A, C2_08580W_A, C2_08700C_A, C2_08830W_A, C2_08910C_A, C2_08920W_A, C2_08950W_A, C2_08960C_A, C2_09280C_A, C2_09330C_A, C2_09340W_A, C2_09420W_A, RHA1, C2_09670C_A, C2_09680W_A, C2_09710C_A, C2_09880C_A, C2_09970C_A, C2_09980W_A, C2_10050W_A, C2_10060C_A, C2_10130W_A, C2_10170C_A, C2_10330C_A,
MIG2, C2_10600W_A, C2_10700C_A, C2_10820C_A, C3_00010C_A, C3_00030C_A, C3_00130C_A, C3_00140W_A, C3_00150W_A, C3_00160C_A, C3_00170C_A, C3_00190W_A, C3_00360W_A, C3_00610W_A, C3_00620C_A, C3_00630W_A, C3_00640W_A, C3_00830C_A, C3_00840C_A, C3_00940W_A, C3_01020W_A, C3_01100W_A, C3_01130C_A, C3_01190C_A, SCM3,
C3_01820W_A, PAL1, PMP3, C3_02030W_A, C3_02270W_A, C3_02290W_A, C3_02330C_A, C3_02570W_A, C3_02630C_A, C3_02710W_A, C3_02720W_A, C3_02750W_A, C3_02790W_A, NSG2, C3_02910W_A, C3_02920W_A, C3_02990C_A, C3_03000W_A, DNF1, C3_03340C_A, C3_03370C_A, C3_03460C_A, C3_03530W_A, C3_03770C_A, C3_03780W_A,
QCR6, C3_04150W_A, C3_04330C_A, C3_04540C_A, C3_04720C_A, C3_04730C_A, C3_04920C_A, NUS1, C3_05360C_A, RTK1, C3_05640W_A, C3_05750C_A, C3_05760W_A, C3_05900W_A, C3_06270C_A, C3_06290W_A, C3_06400C_A, C3_06490W_A, C3_06550C_A, C3_06560W_A, C3_06610W_A, C3_06660C_A, C3_06670C_A, C3_06700C_A, C3_06950W_A,
DRS2, C3_07240W_A, C3_07280C_A, EVP1, C3_07570C_A, C3_07580W_A, C3_07590W_A, C3_07600W_A, C3_07840C_A, C3_07940W_A, C4_00070C_A, C4_00250W_A, C4_00260W_A, C4_00610W_A, C4_00680W_A, C4_00840W_A, C4_00950C_A, SMF11, C4_01220C_A, C4_01230C_A, C4_01240C_A, C4_01290W_A, C4_01300W_A, C4_01340W_A, C4_01420W_A,
C4_01580C_A, C4_01590C_A, C4_01600C_A, C4_01610C_A, C4_01620C_A, C4_01630C_A, C4_01710C_A, C4_01720C_A, C4_01760W_A, C4_01860C_A, C4_01950W_A, C4_01960C_A, C4_01970W_A, C4_01990W_A, C4_02110W_A, C4_02330C_A, C4_02340W_A, C4_02430W_A, C4_02450W_A, PRE7, C4_02510W_A, C4_02520C_A, C4_02570C_A, C4_02670W_A, C4_02690W_A,
C4_02860W_A, C4_02920W_A, MGM1, C4_03080W_A, C4_03200C_A, C4_03230C_A, C4_03460C_A, C4_03500C_A, C4_03600C_A, C4_03710C_A, C4_03760W_A, C4_03990C_A, C4_04020C_A, C4_04110W_A, C4_04120C_A, C4_04160W_A, C4_04190C_A, C4_04200C_A, C4_04240C_A, C4_04380C_A, C4_04490C_A, C4_04660C_A, C4_05310W_A, C4_05330C_A, C4_05340W_A,
C4_05350W_A, C4_05440C_A, C4_05590W_A, C4_05800C_A, C4_05900C_A, REV1, NUM11, C4_06420W_A, C4_06620C_A, C4_06730C_A, C4_06910W_A, C4_06960W_A, C4_07210W_A, C4_07220C_A, C5_00030W_A, C5_00040C_A, C5_00330C_A, C5_00350C_A, C5_00380W_A, C5_00390C_A, C5_00510W_A, UBC13, C5_00790C_A, C5_00800C_A, C5_01070C_A,
C5_01090C_A, C5_01220W_A, C5_01260W_A, C5_01490C_A, C5_01960C_A, C5_01980C_A, C5_01990W_A, C5_02020C_A, C5_02070C_A, C5_02190C_A, C5_02330W_A, SRG1, C5_02590C_A, C5_02620C_A, C5_02640W_A, C5_02680W_A, C5_02780W_A, C5_02850W_A, C5_03030W_A, C5_03040W_A, RUT1, C5_03140C_A, C5_03150W_A, C5_03300C_A, C5_03570W_A,
C5_03710C_A, C5_03740W_A, C5_03870C_A, CSU52, C5_03930C_A, C5_03940C_A, C5_03950W_A, C5_03960W_A, C5_03970W_A, C5_04050W_A, CWC25, C5_04170W_A, C5_04180W_A, C5_04260W_A, C5_04320C_A, C5_04360C_A, C5_04380C_A, C5_04690C_A, C5_04920C_A, C5_04940W_A, C5_04960W_A, C5_04980W_A, C5_04990W_A, C5_05180W_A, C5_05200C_A,
C5_05210W_A, COR1, C5_05350W_A, C5_05440C_A, C6_00170C_A, C6_00260W_A, C6_00290W_A, C6_00390W_A, C6_00730W_A, C6_00810C_A, GPX31, C6_00920W_A, C6_00940C_A, C6_00980C_A, C6_01360W_A, C6_01400W_A, C6_01450C_A, C6_01520W_A, C6_01550C_A, C6_01560W_A, C6_01590W_A, C6_01870C_A, C6_01940W_A, C6_02020C_A, SLM2,
C6_02090C_A, CMI1, C6_02420W_A, C6_02430W_A, C6_02490C_A, C6_02540C_A, C6_02620C_A, C6_02790C_A, C6_02800W_A, C6_02930W_A, C6_02990W_A, C6_03090W_A, C6_03180C_A, EMF1, C6_03240W_A, C6_03260W_A, C6_03290W_A, C6_03300C_A, C6_03310W_A, C6_03370W_A, C6_03380W_A, C6_03430C_A, C6_03740W_A, C6_03780C_A, C6_03800C_A,
PHO80, C6_04110W_A, C6_04120C_A, C6_04140C_A, C6_04150W_A, C6_04180W_A, C6_04250W_A, C6_04370W_A, C6_04400W_A, C6_04420W_A, C7_00030W_A, C7_00190W_A, C7_00260C_A, C7_00340C_A, C7_00350C_A, C7_00410C_A, C7_00430W_A, C7_00630C_A, C7_00760C_A, C7_00770W_A, GDA100, C7_00880C_A, C7_00910C_A, C7_00920C_A, MSC3,
C7_01100C_A, C7_01170C_A, MDM12, C7_01230C_A, C7_01400C_A, C7_01500W_A, C7_01510W_A, C7_01610W_A, C7_01690W_A, C7_01700W_A, C7_01720W_A, C7_01910C_A, C7_01940C_A, C7_01990C_A, C7_02000C_A, C7_02190W_A, C7_02220C_A, C7_02280W_A, C7_02290W_A, C7_02370W_A, C7_02420C_A, C7_02430C_A, C7_02450W_A, C7_02600C_A, C7_02610C_A,
C7_02630W_A, C7_02850W_A, DOA10, C7_02920W_A, C7_03150W_A, C7_03160W_A, C7_03280C_A, C7_03380W_A, C7_03410C_A, C7_03480W_A, C7_03500W_A, C7_03580C_A, C7_03730C_A, C7_03760W_A, C7_03890C_A, C7_04070C_A, C7_04080C_A, C7_04210C_A, CAF16, CAN3, CAP1, CAR1, CAS4, CAS5, CAT2,
CAT8, CBF1, CBP1, CCC2, CCH1, CDC10, CDC11, CDC12, CDC13, CDC3, CDC34, CDC37, CDC39, CDC4, CDC48, CDC6, CDG1, CDR1, CDR11, CDR2, CDR4, CEF1, CEK1, CEK2, CET1,
CFL11, CFL4, CHK1, CHO1, CHS1, CHS2, CHS3, CHS4, CHS8, CHT2, CIP1, CKS1, CLG1, CLN3, CMK1, CM_00230W, CM_00240W, CM_00250W, CM_00340W, CNH1, COB, COX1, COX11, COX13, COX15,
COX17, CPH1, CPH2, CPR6, CRD2, CRG1, CRH11, CRH12, CRM1, CRP1, CRZ1, CRZ2, CR_00010C_A, CR_00040C_A, CR_00290W_A, CR_00310C_A, CR_00450C_A, CR_00600C_A, CR_00750C_A, CAB3, CR_00990W_A, CR_01080W_A, CR_01090W_A, CR_01170W_A, CR_01630C_A,
ACU1, CR_02100C_A, FRK1, CR_02270C_A, CR_02300C_A, CR_02430C_A, CR_02440W_A, CR_02460W_A, CR_02470W_A, CR_02510W_A, CR_02660C_A, CR_02670C_A, CR_02800C_A, CR_02890C_A, ATG13, CR_02930W_A, CR_02970C_A, CR_03120W_A, CR_03130W_A, CR_03240C_A, CR_03250C_A, CR_03260W_A, VHT1, CR_03620C_A, CR_03670W_A,
CR_03690W_A, CR_03700C_A, CR_03710C_A, CR_03730C_A, CR_03780C_A, CR_03840C_A, CR_03860C_A, CR_03870W_A, CR_04600W_A, CR_04610C_A, CR_04680C_A, CR_04770C_A, CR_04820W_A, CR_04830C_A, CR_04870C_A, CR_04940W_A, CR_04970C_A, CR_05030W_A, BIR1, SAP155, CIS304, CR_05330W_A, CR_05370W_A, CR_05480W_A, CR_05540C_A,
MDM36, CR_05770W_A, CR_05800C_A, CR_06060W_A, CR_06090W_A, CR_06100C_A, CR_06140W_A, CR_06270W_A, CR_06320C_A, HRD1, CR_06530W_A, CR_06550C_A, YBH3, CR_06570C_A, CR_06630W_A, ICE2, CR_06650C_A, CR_06790C_A, CR_07110C_A, CR_07120C_A, CR_07160C_A, CR_07170W_A, CR_07190W_A, CR_07250C_A, CR_07460C_A,
CR_07470W_A, CR_07480W_A, CR_07540C_A, CR_07680C_A, CR_07740W_A, CR_07780W_A, CR_07830C_A, CR_07840C_A, CR_07910C_A, CR_07920W_A, CR_08260C_A, CR_08270W_A, CR_08300C_A, CR_08420W_A, CR_08650C_A, CR_08710W_A, SLP3, CR_09040W_A, CR_09070C_A, CR_09240C_A, UBC7, CR_09410W_A, CR_09440C_A, CR_09460C_A, CR_09530C_A,
CR_09640C_A, GNP2, CR_09930W_A, CR_09940W_A, CR_10060W_A, CR_10200W_A, CR_10230W_A, CSC25, CSH1, CSP1, CSP2, CTA2, CTA24, CTA4, CTA8, CTA9, CTF1, CTM1, CTN1, CTN3, CTR1, CTR2, CUE5, CUP1, CUP9,
CYB2, CYC1, CYC3, CYS3, CYS4, CYT1, CZF1, DAL1, DAL7, DBF2, DBR1, DCC1, DCK1, DCP2, DDI1, DED1, DEF1, DES1, DFG16, DFG5, DFI1, DIP5, DIT1, DIT2, DJP1,
DLH1, DNA2, DOT6, DPM3, DPP1, DPP2, DPP3, DRE2, DUG3, DUR3, DYN1, ECE1, ECI1, ECM21, ECM22, ECM33, ECM331, EFB1, EFG1, EHD3, EHT1, ELP3, EMP24, ENA2, ENA21,
EPL1, ERG1, ERG10, ERG251, ERG3, ERO1, ERV29, ESP1, EST1, EXG2, FAA4, FAB1, FAD3, FAR1, FAS1, FAS2, FAV1, FBA1, FBP1, FCR1, FCR3, FCY21, FDH3, FEN1, FEN12,
FGR22, FGR23, FGR3, FGR37, FGR6-10, FLC1, FLC3, FLO8, FMP27, FRE9, FRP1, FRP3, FRP5, FRP6, FRS2, FTH1, FTR2, FUM11, FUN31, FZO1, GAC2, GAD1, GAL1, GAL10, GAL102,
GAL4, GAL7, GAP1, GAP4, GAP6, GCD6, GCN1, GCN4, GCV1, GCV2, GDE1, GDH2, GDS1, GDT1, GEF2, GFA1, GIG1, GIN1, GIN4, GIT1, GIT3, GIT4, GLK1, GLK4, GLN1,
GLT1, GNP1, GPH1, GPI8, GPM2, GPR1, GPX2, GRP2, GRR1, GSC1, GSH2, GST3, GSY1, GUT2, GYP5, GYP7, HAC1, HAK1, HAL21, HAP2, HAP41, HAP42, HAP43, HBR2, HCH1,
HEM13, HEM4, HET1, HEX3, HFL2, HGC1, HGT1, HGT10, HGT12, HGT17, HGT2, HGT20, HGT4, HGT6, HGT7, HGT8, HGT9, HHF22, HHT1, HIP1, HIR1, HMG1, HMO1, HMS1, HMX1,
HNT1, HOC1, HOL4, HOM2, HOS3, HPT1, HRR25, HSE1, HSK3, HSM3, HSP104, HSP21, HSP30, HSP31, HSP60, HSP70, HSP78, HSP90, HST1, HTA1, HTB1, HTS1, HWP1, HWP2, HXK1,
HXK2, HYR1, HYR4, ICL1, IDI1, IDP2, IFA14, IFD3, IFE1, IFE2, IFF4, IFF5, IFF6, IFG3, IFM3, IFR1, IFR2, IFU5, IHD1, ILV3, IMH3, IML2, INN1, INO1, INO2,
INT1, IPK1, IPK2, IPL1, IQG1, IRA2, IRE1, IRO1, ISA1, ISA2, IST2, ISU1, ITR1, ITS1, ITS2, KAP120, KAR2, KCS1, KEM1, KGD1, KGD2, KIC1, KIN3, KIP1, KIP4,
KNS1, KOG1, KRE1, KSP1, LAP3, LDG3, LEU42, LEU5, LIG4, LIP3, LIP4, LPD1, LPI9, LRG1, LSC1, LSC2, LSP1, LTE1, LYS1, LYS9, MAC1, MAF1, MAL2, MAL31, MBF1,
MCA1, MCD4, MCM1, MCM6, MDG1, MDH1, MDJ1, MDM10, MDM34, MDN1, MDR1, MEC1, MED1, MED3, MET13, MET15, MET4, MGE1, MHP1, MIF2, MIG1, MIH1, MIR1, MIS11, MIS12,
MIT1, MLC1, MLP1, MMS22, MNL1, MNN1, MNN12, MNN14, MNN23, MNN4, MOB1, MOH1, MON2, MPH1, MPP10, MPT5, MRP8, MRV1, MRV2, MRV3, MRV4, MRV5, MRV6, MRV8, MSB2,
MSI3, MSN4, MSN5, MSO1, MTLALPHA2, MTS1, MUC1, MUM2, MUQ1, MYO1, MYO2, NAG1, NAG4, NAG6, NAP1, NAR1, NAT4, NBN1, NBP35, NCE102, NCR1, NDE1, NDH51, NDT80, NIK1,
NPR1, NPR2, NRG1, NRG2, NRM1, OFR1, OLE1, OLE2, OPI1, OPT2, OPT3, OPT4, OPT6, OPT8, OPY2, ORF298, ORM1, OSM1, PAM16, PAN6, PCK1, PCL2, PCL5, PCL7, PDE2,
PDI1, PDR6, PDX3, PEP12, PET9, PEX13, PEX4, PEX5, PFK1, PFK2, PFK26, PGA13, PGA18, PGA26, PGA31, PGA34, PGA37, PGA38, PGA4, PGA48, PGA5, PGA54, PGA55, PGA56, PGA57,
PGA59, PGA60, PGA61, PGA62, PGA63, PGM2, PHHB, PHO113, PHO114, PHO84, PHO87, PHO89, PHR1, PHR2, PIM1, PIN3, PIR1, PLB3, PLB5, PLC2, PLD1, PMA1, PMC1, PMT1, PMT2,
PMT4, PMT6, POB3, POL1, POL2, POL3, POL93, POR1, PPR1, PPS1, PRA1, PRB1, PRD1, PRI2, PRM1, PRN1, PRN2, PRN3, PRO3, PRP13, PRP8, PRR2, PRS5, PRX1, PSA2,
PSD1, PSP1, PTC5, PTC8, PTH2, PTP1, PTP2, PTP3, PTR22, PUT1, PUT2, PWP2, PXA1, QDR2, QDR3, RAD3, RAD51, RAD52, RAS2, RAX2, RBD1, RBF1, RBT4, RCA1, RDN18,
RDN25, RDN58, REG1, REP1, RFA1, RFA2, RFC5, RFG1, RFX1, RFX2, RGA2, RGD3, RGT1, RHD2, RHD3, RIA1, RIB3, RIB4, RIM101, RIM11, RIM15, RIM21, RIM8, RKI1, RMT2,
RNR1, RNR21, RNR22, ROA1, ROB1, ROM2, RPC19, RPF1, RPL18, RPL5, RPM2, RPN4, RPN6, RPO21, RPR1, RPS20, RPS27A, RRNL, RRNS, RSN1, RSR1, RTA2, RTA4, RTT109, RVB2,
RVS161, SAC7, SAL6, SAM50, SAP10, SAP2, SAP4, SAP5, SAP6, SAP9, SBA1, SBP1, SCH9, SCO1, SCR1, SCS7, SDH12, SDH2, SDS22, SDS24, SEC14, SEC2, SEC23, SEC24, SEC61,
SEC7, SEC9, SEN1, SEO1, SEP7, SFC1, SFH5, SFL1, SFL2, SFP1, SFT1, SFU1, SGA1, SGS1, SGT1, SHA3, SHM1, SIP5, SIS1, SIT1, SIZ1, SKI3, SKN1, SKP1, SLD1,
KER1, SLR1, SLY41, SMC1, SMC4, SMC6, SMF12, SMI1, SMM1, SMT3, SNF1, SNF7, SNT1, SOD5, SOD6, SOF1, SOG2, SOK1, SOL1, SPE3, SPL1, SPO72, SPO75, SPT14, SPT23,
SRB1, SRB8, SRD1, SRT1, SSH1, SSK1, SSN6, SSP96, SST2, SSU1, SSU81, SSY1, STB3, STD1, STE11, STE2, STF2, STI1, STP2, STP4, STT4, SUA71, SUA72, SUI1, SUL2,
SUN41, SUP35, SUR2, SUR7, SWE1, SWI4, SWR1, SYG1, SYN8, TAR1, TBP1, TCO89, TEC1, TEF4, TEL1, TERT, TES15, TFB3, TFG1, TGL99, TIF, TIM22, TLO1, TLO10, TLO34,
TLO4, TLO7, TLO9, TOK1, TOM1, TOP2, TOR1, TOS1, TOS4, TPK1, TPM2, TPS2, TPS3, TRA1, TRK1, TRX1, TRY3, TRY4, TRY6, TSM1, TUB1, TUB2, TUS1, TVP18, TYE7,
UBC15, UBC4, UBC8, UBI4, UBR1, UCF1, UEC1, UGA1, UGA3, UGA6, UGT51C1, UME6, UPC2, URA2, URA4, URA6, UTP22, VAC7, VAC8, VID21, VPH2, VPS11, VPS13, VPS21, VPS24,
VPS27, VPS28, VPS8, VTC3, VTC4, WAL1, WHI3, WOR1, WOR3, WOR4, WSC1, WSC4, XKS1, XOG1, XYL2, YAF9, YAK1, YBL053, YCF1, YCK2, YDJ1, YHB1, YHB5, YIM1, YME1,
YNK1, YPS7, YPT1, YPT53, YTH1, YVC1, YWP1, ZCF1, ZCF17, ZCF2, ZCF21, ZCF25, ZCF27, ZCF29, ZCF3, ZCF31, ZCF35, ZCF39, ZDS1, ZFU2, ZNC1, ZRT101, ZSF1, tA(AGC)3, tD(GUC)4,
tE(UUC)7, tH(GUG)3, tL(CAA)4, tL(UAA)4, tP(UGG)5, tR(CCU)1, tR(UCU)1

RNA-seq analysis - TF Over-expression vs WT (indirect evidence; PMID 39078139). Strain SC5314. Condition: Grown overnight in 5 mL YPD at 30 °C, then inoculated into RPMI-1640 + 10% FBS for planktonic growth (OD600 = 0.2; 37 °C, 225 rpm, 4 h) (wild type strain undergo filamentous growth condition). Transcription factor gene overexpression. Genes negatively regulated (2007):
AAH1, ABP140, ABP2, ABZ1, ACE2, ACO1, ACO2, ACP1, ACP12, ADA2, ADE13, ADE4, ADE5,7, ADE6, ADE8, ADO1, VIP1, AFT2, AGE2, AHR1, AIP2, AKL1, ALG5, ALG7, ALI1,
ALO1, ALS3, ANP1, APC1, APM1, APN2, APT1, ARC1, ARG81, ARL1, ARO2, ARO3, ARO4, ARO7, ARP1, ARP9, ARX1, ASC1, ASE1, ASF1, ASH2, ASM3, ASN1, ATP6, AVT7,
AXL2, BAS1, BCK1, BDF1, BEM1, BEM2, BFR1, BMS1, BMT6, BMT7, BNI1, BNI4, BRE1, BRG1, BRN1, BUB1, BUB2, BUD16, BUD2, BUD21, BUD22, BUD23, C1_00160C_A, C1_00200C_A, C1_00270W_A,
C1_00330C_A, C1_00370W_A, C1_00510W_A, C1_00540C_A, C1_00790W_A, TRI1, C1_00980W_A, ORC6, C1_01010W_A, KRP1, C1_01080W_A, C1_01130W_A, C1_01160C_A, C1_01180C_A, C1_01290C_A, HOT1, C1_01400C_A, C1_01470W_A, C1_01530C_A, C1_01580W_A, C1_01590C_A, C1_01620C_A, C1_01720C_A, NRI2, C1_01860W_A,
C1_01910W_A, C1_01940C_A, C1_02240W_A, C1_02330C_A, C1_02410C_A, C1_02430C_A, C1_02450C_A, C1_02490C_A, C1_02650W_A, RSC2, C1_02760W_A, C1_02850W_A, C1_02900C_A, C1_02960C_A, C1_03040W_A, C1_03170C_A, C1_03180W_A, C1_03280W_A, ARP7, C1_03370W_A, C1_03410W_A, C1_03490W_A, C1_03620C_A, C1_03630W_A, C1_03790C_A,
C1_03830C_A, C1_03870C_A, C1_03920C_A, IFD1, C1_04040C_A, C1_04180W_A, BST1, C1_04280C_A, C1_04370C_A, C1_04510W_A, C1_04600C_A, C1_04620W_A, C1_04710C_A, C1_04720W_A, C1_04820C_A, C1_04980C_A, C1_05190C_A, C1_05210C_A, C1_05230W_A, C1_05270C_A, C1_05320C_A, C1_05360C_A, C1_05390C_A, C1_05610W_A, C1_05630C_A,
C1_05660C_A, C1_05720W_A, C1_05740C_A, RSC9, C1_05900W_A, C1_05920W_A, C1_05950C_A, C1_06000W_A, QCR10, C1_06070W_A, SKY1, C1_06250W_A, C1_06270W_A, C1_06360W_A, C1_06440C_A, C1_06470W_A, C1_06540C_A, C1_06590C_A, C1_06630W_A, C1_06760C_A, C1_06770W_A, C1_06800W_A, C1_06820W_A, C1_06890C_A, C1_06970C_A,
C1_06980C_A, C1_07010W_A, C1_07040C_A, C1_07130C_A, C1_07340W_A, C1_07360W_A, C1_07400C_A, C1_07470C_A, C1_07490C_A, C1_07630W_A, C1_07780W_A, C1_07790C_A, C1_07960W_A, C1_08110W_A, C1_08140W_A, SFH1, C1_08440C_A, C1_08470W_A, C1_08520C_A, C1_08630W_A, C1_08680C_A, C1_08700W_A, C1_08840W_A, C1_08920W_A, C1_08930C_A,
C1_08970W_A, C1_09020W_A, C1_09040C_A, MNN47, C1_09210C_A, C1_09320C_A, C1_09330W_A, C1_09350W_A, C1_09390W_A, C1_09430W_A, C1_09620C_A, C1_09700W_A, C1_09710C_A, C1_09790C_A, C1_09810W_A, C1_09910C_A, C1_10200C_A, C1_10250C_A, C1_10440W_A, C1_10470W_A, C1_10620W_A, C1_10690W_A, C1_10840C_A, C1_10880W_A, C1_10890C_A,
C1_10910C_A, C1_10950C_A, C1_10960W_A, C1_10970W_A, C1_11000C_A, C1_11110C_A, C1_11160C_A, C1_11250W_A, C1_11410C_A, C1_11430W_A, C1_11580W_A, C1_11740W_A, C1_11770C_A, C1_11790W_A, C1_11880W_A, C1_11900C_A, C1_11940C_A, C1_12060C_A, C1_12250C_A, C1_12280C_A, C1_12350W_A, C1_12440W_A, C1_12470W_A, C1_12570C_A, C1_12610W_A,
C1_12680W_A, C1_12750C_A, C1_12760W_A, C1_12820C_A, C1_12910W_A, C1_12990W_A, C1_13000W_A, C1_13010W_A, C1_13030C_A, C1_13060C_A, C1_13100W_A, C1_13130C_A, C1_13370W_A, C1_13490C_A, C1_13560W_A, C1_13720W_A, C1_13770C_A, C1_13810W_A, C1_13820C_A, C1_14080W_A, RSC8, C1_14310W_A, C1_14330W_A, AEP3, C1_14520W_A,
C2_00060C_A, HMA1, C2_00310W_A, C2_00400C_A, C2_00410C_A, C2_00490W_A, RSC58, C2_00600C_A, C2_00730C_A, C2_00790C_A, C2_00820W_A, RSC4, C2_01030W_A, C2_01050W_A, C2_01060C_A, C2_01070W_A, VPS54, C2_01240C_A, C2_01260W_A, C2_01340W_A, NRI1, C2_01420C_A, C2_01690W_A, C2_02120W_A, C2_02170W_A,
ZRC1, C2_02270C_A, C2_02310W_A, C2_02390W_A, C2_02540W_A, C2_02570W_A, C2_02580W_A, C2_02660W_A, C2_02710C_A, C2_02720W_A, C2_02870W_A, C2_02930C_A, C2_02960C_A, C2_03000C_A, C2_03560C_A, C2_03830W_A, C2_03890W_A, SNF6, C2_03950W_A, C2_04080W_A, C2_04120C_A, C2_04160W_A, C2_04180C_A, C2_04300C_A, CWR1,
TIF33, C2_04400W_A, C2_04570W_A, C2_04700C_A, C2_04730W_A, C2_04780W_A, C2_04790C_A, C2_04820W_A, C2_04870C_A, C2_05040C_A, C2_05080C_A, C2_05160C_A, C2_05270W_A, C2_05290C_A, C2_05300C_A, C2_05380W_A, C2_05410W_A, C2_05420C_A, C2_05510C_A, C2_05520W_A, C2_05530C_A, C2_05580W_A, C2_05590C_A, C2_05670C_A, C2_05710C_A,
C2_05750W_A, C2_05770W_A, C2_05830C_A, C2_05840W_A, C2_05910W_A, C2_05960C_A, C2_05980C_A, C2_06090W_A, C2_06120C_A, C2_06200C_A, C2_06230W_A, C2_06270W_A, C2_06280C_A, C2_06440C_A, C2_06480W_A, C2_06530W_A, C2_06610C_A, C2_06740W_A, C2_06750C_A, C2_06790W_A, C2_06850W_A, C2_06920C_A, C2_06930C_A, C2_07000W_A, C2_07030C_A,
SNF12, C2_07180W_A, C2_07190C_A, C2_07290W_A, C2_07360W_A, C2_07370W_A, C2_07390C_A, C2_07550W_A, C2_07680W_A, C2_07720C_A, C2_07910C_A, C2_07920W_A, C2_08020C_A, C2_08100W_A, C2_08180C_A, C2_08320C_A, C2_08380C_A, C2_08450W_A, C2_08530C_A, C2_08840W_A, IRF1, C2_08960C_A, C2_09050C_A, C2_09100C_A, C2_09160W_A,
C2_09180W_A, PPR11, C2_09500W_A, C2_09510C_A, C2_09550C_A, C2_09610W_A, C2_09660W_A, C2_09680W_A, C2_09760W_A, C2_09780C_A, C2_09830C_A, PPR7, C2_10130W_A, C2_10160W_A, MIG2, C2_10680W_A, C2_10730W_A, C2_10740C_A, ORC2, C2_10790C_A, C2_10800W_A, C2_10820C_A, C2_10830W_A, C2_10850C_A, C3_00010C_A,
C3_00030C_A, C3_00130C_A, C3_00140W_A, C3_00150W_A, C3_00270C_A, C3_00340W_A, C3_00420W_A, C3_00450C_A, C3_00470W_A, C3_00530C_A, C3_00570C_A, C3_00590W_A, C3_00680C_A, C3_00730W_A, C3_00790W_A, C3_00830C_A, C3_00840C_A, NDU1, C3_01180C_A, C3_01190C_A, C3_01260C_A, C3_01430W_A, C3_01520C_A, C3_01560W_A, C3_01610W_A,
C3_01660W_A, C3_01670W_A, SCM3, C3_01800C_A, C3_01850W_A, PAL1, C3_01940C_A, C3_02020W_A, C3_02030W_A, C3_02040C_A, C3_02090C_A, PSP2, C3_02180C_A, C3_02210C_A, C3_02250C_A, C3_02260C_A, C3_02290W_A, C3_02330C_A, C3_02350W_A, PET111, STH1, C3_02670W_A, C3_02710W_A, C3_02720W_A, NSG2,
C3_02840W_A, C3_02850C_A, C3_02910W_A, C3_02980C_A, C3_03020W_A, C3_03100C_A, C3_03130C_A, C3_03160C_A, C3_03260W_A, MSL5, C3_03310C_A, C3_03330C_A, C3_03340C_A, C3_03440C_A, C3_03460C_A, C3_03670W_A, C3_03770C_A, C3_03820C_A, C3_03840C_A, C3_03860W_A, QCR6, C3_04120C_A, C3_04150W_A, C3_04350C_A, C3_04370C_A,
